Relations of Homo sapiens FCGR2A in PhosphoSitePlus, through Pathway Commons

FCGR2A has its phosphorylation controlled by BLK [PMID 8756631, 16946300, 17360941, 18083107, 21403953, 21552520 and 1 more]; FYN [PMID 1372004, 7521687, 7535819, 8132624, 8258691, 8327512 and 14 more]; LYN [PMID 1372004, 7521687, 7535819, 8132624, 8258691, 8327512 and 14 more]; SYK [PMID 8756631, 16946300, 17360941, 18083107, 21403953, 21552520 and 2 more].
FCGR2A has its state changed by FYN [PMID 1372004, 1374684, 1381348, 2466336, 2833705, 7517665 and 139 more]; LYN [PMID 1372004, 1374684, 1381348, 2466336, 2833705, 7517665 and 139 more].